Pathway: (R)-mevalonate biosynthesis
Organism: Aspergillus terreus

Class: Metabolic intermediate biosynthesis

Sub-pathway: (R)-mevalonate from acetyl-CoA
Step 3 of 3: 3-hydroxy-3-methylglutaryl-coenzyme A reductase, UniProt Q9Y7D2, EC 1.1.1.34
  (R)-mevalonate + 2 NADP(+) + CoA = (3S)-3-hydroxy-3-methylglutaryl-CoA + 2 NADPH + 2 H(+) [RHEA:15989]
  Location: Endoplasmic reticulum membrane; Multi-pass membrane protein
  Function: HMG-CoA reductase; part of the first module of ergosterol biosynthesis pathway that includes the early steps of the pathway, conserved across all eukaryotes, and which results in the formation of mevalonate from acetyl-coenzyme A (acetyl-CoA) (By similarity). In this module, the cytosolic acetyl-CoA acetyltransferase catalyzes the formation of acetoacetyl-CoA (By similarity). The hydroxymethylglutaryl-CoA synthase then condenses acetyl-CoA with acetoacetyl-CoA to form HMG-CoA (By similarity). The rate-limiting step of the early module is the reduction to mevalonate by the 3-hydroxy-3-methylglutaryl-coenzyme A (HMG-CoA) reductase (By similarity).
  Evidence for the pathway: by similarity
